pramiconazole
Gallus gallus, Comparative Toxicogenomics Database, MeSH C482452

Pramiconazole results in decreased activity of protein:
- CYP27B1 (PMID 15328084)
